Foreskin
Organism: Homo sapiens
Source: UniProt tissue, tissue

Members (7):
BNC1, CRNN, DEFB4A, DMXL1, JAM2, KRT2, RDH16